Complex: Gps2-Nr1h3-Rxra complex
Organism: Mus musculus
Source: CORUM 5.0

Subunits:
Gps2
Nr1h3
Rxra